Curated chemical-gene interactions, Comparative Toxicogenomics Database
Organism: Homo sapiens

The compound results in decreased expression of mRNA:
- PDCD4, TNFAIP3, TPD52 (PMID 21873647)

The compound results in increased expression of mRNA:
- PDCD4, TPD52 (PMID 21873647)
- TMPRSS2 (PMID 32808185)

The compound results in decreased activity of protein:
- ABCB1 (PMID 32305507)
- KCNJ11 (PMID 18025464)

The compound binds to protein:
- ALB (PMID 19596536)

The compound results in increased secretion of protein:
- INS (PMID 9032110)

Interactions in context:
- the compound inhibits the reaction [ABCB1 protein results in increased uptake of quinidinium] (PMID 32305507)
- ABCC8 gene SNP inhibits the reaction [the compound results in increased secretion of INS protein] (PMID 9568693)
- [KCNJ11 mutant form co-treated with ABCC8 mutant form] results in decreased susceptibility to the compound (PMID 22209866)
- the compound inhibits the reaction [ABCC8 protein mutant form results in increased activity of KCNJ11 protein] (PMID 18025464)
- CYP2C protein results in increased metabolism of the compound (PMID 8819299)
- Proadifen inhibits the reaction [CYP2C protein results in increased metabolism of the compound] (PMID 8819299)
- CYP2C18 results in increased metabolism of the compound (PMID 15301741)
- CYP2C19 protein results in increased hydroxylation of the compound (PMID 30500380)
- [CYP2C19 protein results in increased hydroxylation of the compound] which results in increased chemical synthesis of 4'-hydroxytolbutamide (PMID 30500380)
- CYP2C19 protein results in increased metabolism of the compound (PMID 18511451)
- CYP2C8 protein results in increased hydroxylation of the compound (PMID 15843491)
- Acetone promotes the reaction [CYP2C9 protein results in increased hydroxylation of the compound] (PMID 10611138)
- acetonitrile promotes the reaction [CYP2C9 protein results in increased hydroxylation of the compound] (PMID 10611138)
- CYP2C9 gene mutant form inhibits the reaction [CYP2C9 protein results in increased hydroxylation of the compound] (PMID 25994031, 25994031)
- CYP2C9 gene polymorphism affects the metabolism of the compound (PMID 15045499)
- CYP2C9 gene polymorphism results in decreased metabolism of the compound (PMID 10208645, 9110362)
- CYP2C9 gene SNP affects the metabolism of the compound (PMID 11875364, 12426520)
- CYP2C9 gene SNP results in decreased hydroxylation of the compound (PMID 9170147)
- CYP2C9 protein affects the hydroxylation of the compound (PMID 9170147)
- CYP2C9 protein affects the metabolism of the compound (PMID 11875364, 12426520, 15045499)
- CYP2C9 protein binds to and affects the metabolism of the compound (PMID 15856409)
- CYP2C9 protein results in increased chemical synthesis of the compound metabolite (PMID 23850985)
- CYP2C9 protein results in increased hydrolysis of the compound (PMID 11377097)
- CYP2C9 protein results in increased hydroxylation of the compound (PMID 10611138, 12433797, 15843491)
- CYP2C9 protein results in increased metabolism of the compound (PMID 10208645, 12464242, 12467917)
- [CYP2C9 protein results in increased metabolism of the compound] which results in increased chemical synthesis of 4'-hydroxytolbutamide (PMID 32198085)
- Fenitrothion inhibits the reaction [CYP2C9 protein results in increased hydroxylation of the compound] (PMID 22634058)
- Malathion inhibits the reaction [CYP2C9 protein results in increased hydroxylation of the compound] (PMID 22634058)
- phenthoate inhibits the reaction [CYP2C9 protein results in increased hydroxylation of the compound] (PMID 22634058)
- pranlukast inhibits the reaction [CYP2C9 protein results in increased metabolism of the compound] (PMID 15370959)
- profenofos inhibits the reaction [CYP2C9 protein results in increased hydroxylation of the compound] (PMID 22634058)
- Sulfaphenazole inhibits the reaction [CYP2C9 protein results in increased hydrolysis of the compound] (PMID 11377097)
- Sulfaphenazole inhibits the reaction [CYP2C9 protein results in increased metabolism of the compound] (PMID 21915887, 23850985)
- Ticlopidine inhibits the reaction [CYP2C9 protein results in increased metabolism of the compound] (PMID 21915887)
- the compound inhibits the reaction [CYP2C9 protein affects the metabolism of Diclofenac] (PMID 16081671)
- zafirlukast inhibits the reaction [CYP2C9 protein results in increased metabolism of the compound] (PMID 15370959)

Effects on cell and tissue processes:
- the compound results in increased cell death, in Skin, Keratinocytes, Cell Line (PMID 12147042)
- the compound results in increased detection of oxidative stress, in Liver, Cell Line, Spheroids, Cellular (PMID 36941454)
- [the compound results in increased detection of oxidative stress] which results in increased abundance of Reactive Oxygen Species, in Liver, Cell Line, Spheroids, Cellular (PMID 36941454)
- the compound results in decreased regulation of blood pressure, in Cardiovascular System (PMID 9777324)
- [diosmetin affects xenobiotic metabolic process] which results in decreased metabolism of the compound, in Microsomes, Liver (PMID 34843882)
- [hydroxygenkwanin affects xenobiotic metabolic process] which results in decreased metabolism of the compound, in Microsomes, Liver (PMID 34843882)

Compound: Tolbutamide (MeSH D014044)
